MIR3662 (Homo sapiens): relations recorded in Comparative Toxicogenomics Database

MIR3662 is affected by Glyphosate [PMID 28711546]; chromium(6+) [PMID 35101437].